Thiohydroximate (cpd17450) in ModelSEED biochemistry

formula CH2NORS, charge 0; SMILES */C(S)=N/O

Synonyms: Thiohydroximic acid

KEGG C17261

Formed in:
- H2O + S-Alkyl-thiohydroximate <=> NH3 + Pyruvate + Thiohydroximate (rxn13991, EC 4.4.1.-)
Consumed in:
- UDP-glucose + Thiohydroximate <=> UDP + H+ + Desulfoglucosinolate (rxn14355, EC 2.4.1.195)